Equation: 3-oxopropanoate + L-alanine = beta-alanine + pyruvate
Participants:
- 3-oxopropanoate: CHEBI:33190; formula C3H3O3, charge -1; SMILES O=CCC(=O)[O-]
- L-alanine [L-alanine zwitterion]: CHEBI:57972; formula C3H7NO2, charge 0; SMILES C[C@H]([NH3+])C(=O)[O-]
- beta-alanine [β-alanine zwitterion]: CHEBI:57966; formula C3H7NO2, charge 0; SMILES [NH3+]CCC(=O)[O-]
- pyruvate: CHEBI:15361; formula C3H3O3, charge -1; SMILES CC(=O)C(=O)[O-]
Reaction SMILES (left to right): [H]C(=O)CC(=O)[O-].C[C@H]([NH3+])C(=O)[O-]>>[NH3+]CCC(=O)[O-].CC(=O)C(=O)[O-]
Status: approved, chemically balanced.

Enzymes curated in Swiss-Prot (9 proteins, 9 organisms):
- Bilophila wadsworthia: tpa (Q9APM5; experimental; PMID:11082195)
- Caulobacter vibrioides (strain ATCC 19089 / CIP 103742 / CB 15) (Caulobacter crescentus): aptA (Q9A3Q9; experimental; PMID:18239415)
- Mus musculus (Mouse): Agxt2 (Q3UEG6; physiological direction right-to-left; experimental; PMID:27062388)
- Rattus norvegicus (Rat): Agxt2 (Q64565; physiological direction right-to-left; experimental; PMID:10989446)
- Bos taurus (Bovine): AGXT2 (Q17QF0; physiological direction right-to-left; by similarity)
- Homo sapiens (Human): AGXT2 (Q9BYV1; physiological direction right-to-left; by similarity)
- Pongo abelii (Sumatran orangutan) (Pongo pygmaeus abelii): AGXT2 (Q5RFA3; physiological direction right-to-left; by similarity)
- Pseudomonas aeruginosa (strain ATCC 15692 / DSM 22644 / CIP 104116 / JCM 14847 / LMG 12228 / 1C / PRS 101 / PAO1): bauA (Q9I700)
- Pseudomonas putida (Arthrobacter siderocapsulatus): (P28269)

Literature: PMID:21622750, PMID:18239415, PMID:6822556, PMID:23519665

Enzyme classification: EC 2.6.1.18, beta-alanine--pyruvate transaminase
Gene Ontology function: GO:0016223 beta-alanine:pyruvate transaminase activity
Cross-references: Reactome R-HSA-909776.3; MetaCyc 2.6.1.18-RXN; KEGG R00907
Rhea entry RHEA:14077.
